Relations of Homo sapiens RAD23A in Comparative Toxicogenomics Database, through Pathway Commons
This database curates links between chemicals and genes. Its gene-to-gene pairs are inferred by rule, often only because both genes are linked to the same chemical, so the cited papers may not show a direct effect.

RAD23A has its expression controlled by TP53 [PMID 19946333].
RAD23A has its state changed by ABCC1 [PMID 12018890, 23052202, 26598702]; AQP9 [PMID 15336539, 16968895, 19100828, 23563754, 25953102, 26598702]; CSF3 [PMID 22940758, 26598702]; SLC2A1 [PMID 17064664, 26598702].
RAD23A is affected by (-)-epigallocatechin 3-gallate [PMID 20706672]; 4,4'-sulfonyldiphenol [PMID 34186270]; Arsenic [PMID 11134558, 12773770]; Arsenic Trioxide [PMID 26598702]; Bisphenol B [PMID 34186270]; Delta(9)-tetrahydrocannabinol [PMID 16039398]; FR900359 [PMID 37730182]; Lactic Acid [PMID 30851411]; N-methyl-N'-nitro-N-nitrosoguanidine [PMID 12634122, 12773770]; Osajin [PMID 20706672]; Pomiferin [PMID 20706672]; Rosavin [PMID 20706672]; Selenium [PMID 19244175]; acrolein [PMID 32699268, 32845096]; alpha-pinene [PMID 32699268]; aristolochic acid A [PMID 33212167]; benzo[a]pyrene [PMID 33278487]; bisphenol A [PMID 30352284, 30903817, 37567409]; cadmium dichloride [PMID 24527689]; carbonyl cyanide p-trifluoromethoxyphenylhydrazone [PMID 16039398]; carmustine [PMID 15980968]; chlorogenic acid [PMID 20706672]; cisplatin [PMID 21742020]; copper(II) oxide [PMID 25470785]; copper(II) sulfate [PMID 19549813].
RAD23A is affected by coumarin [PMID 35688186]; cyclosporin A [PMID 20106945, 22147139, 27989131]; cytarabine [PMID 19194470]; dicrotophos [PMID 28302478]; genistein [PMID 20706672]; indirubin-3'-monoxime [PMID 18958680]; ivermectin [PMID 32959892]; methylmercury chloride [PMID 23179753, 26272509]; ozone [PMID 32699268, 32845096]; pentachlorophenol [PMID 18486366]; sodium arsenite [PMID 12634122]; sunitinib [PMID 31533062]; temozolomide [PMID 31758290]; tert-butyl hydroperoxide [PMID 15336504]; thimerosal [PMID 27188386]; trichostatin A [PMID 28542535]; troglitazone [PMID 19631733]; tunicamycin [PMID 29453283]; volatile organic compound [PMID 32699268]; vorinostat [PMID 27188386]; zinc pyrithione [PMID 21424779].